Target: TRBV5-1
Organism: Homo sapiens
Identifier: A0A578
Protein name: T cell receptor beta variable 5-1

Regulation collected from pathway and interaction resources:
FOXP3 (Forkhead box protein P3) regulates transcription of TRBV5-1 [HTRIdb; PMID 20554955]

Intercellular roles and location: plasma membrane, receptor